A human gene variant entry

Variations
  mutations; OmimVar: 300776

Networks
  N-Glycan biosynthesis (nt06015)

Diseases
  Congenital disorders of glycosylation type I (H00118)

This variant is ALG13 deficiency.
KEGG variant 79868v1, Homo sapiens
Type: Loss of function
Gene: ALG13  UDP-N-acetylglucosamine transferase subunit ALG13 isoform 1

References
  Smith-Packard B et al. Girls with Seizures Due to the c.320A>G Variant in ALG13 Do Not Show Abnormal Glycosylation Pattern on Standard Testing. JIMD Rep 22:95-8 (2015) doi:10.1007/8904_2015_416
